N-(6-chlorophenoxyhexyl)-N''-cyano-N''-4-pyridylguanidine
Rattus norvegicus, Comparative Toxicogenomics Database, MeSH C401312

Effects on cell and tissue processes:
- N-(6-chlorophenoxyhexyl)-N''-cyano-N''-4-pyridylguanidine results in increased negative regulation of lymphocyte proliferation, in Blood (PMID 25894564)
- N-(6-chlorophenoxyhexyl)-N''-cyano-N''-4-pyridylguanidine results in decreased photoreceptor cell maintenance, in Retina (PMID 25505128)
